Action of thioester-containing proteins (TEPs) in mammals and mosquitoes
Evolution and Function of Thioester-Containing Proteins and the Complement System in the Innate Immune Response. Upasana Shokal, et al. Front Immunol. 2017;8:759. PMC5489563, F1

Action of thioester-containing proteins (TEPs) in mammals and mosquitoes. (A) Pattern recognition receptors identify the presence of pathogens. In the classical pathway, C1 complex (specifically C1q) recognizes pathogen-associated molecular patterns or danger-associated molecular patterns either through binding to them directly or through binding of antibodies to the foreign antigen. This activates C1r that subsequently leads to C1s activation. Similarly, in the lectin pathway, binding of mannan-binding lectin (MBL) activates MBL-associated serine protease (MASP-1) and MASP-2. Activation of C1 and/or MBL–MASP complex leads to the cleavage of C4 and C2 molecules into C4a, C4b, C2a, and C2b, subsequently forming C3 convertase (C4b2a) that binds to the microbial surface. The newly formed C3 convertases cleave C3 into C3b that also binds to the microbial surface. Bound C3b recruits Factor D that activates Factor B, which results in the formation of C3bBb (C3 convertase of alternative pathway). C3bBb cleaves more C3 and initiates an amplification loop. Additionally, a fluid-phase convertase could also be formed when water associates with C3, forming C3(H2O). The latter reacts with activated Factor B and thus maintains a low level of complement activation known as tick-over mechanism. The C3 convertases generated from each pathway bind to C3b forming C5 convertase, which cleaves C5 into C5a and C5b. The latter initiates the formation of membrane attacking membrane by recruiting C6, C7, C8, and C9 complement proteins. Certain molecules such as C4-binding protein, Factor H, vitronectin, and clusterin act as regulators of complement proteins. (B) TEP1 is constitutively activated in the hemolymph by one or more unknown proteases. The proteolytic cleavage produces two fragments TEP1-N and TEP1-C that remain associated with each other. Two leucine-rich repeats (LRRs) proteins, LRIM1 and APL1, maintain the mature form of TEP1. Upon recognition of the parasite, TEP1 dissociates from the LRR proteins by yet an unknown mechanism and binds to the parasite, which ultimately leads to its destruction. Arrows represent inhibition (red), proteolytic cleavage (green), and conversion or translocation of a molecule (black).

Candidate Homo sapiens genes, from OCR of the figure and alias matching: C1S, C5, C3, VTN, TEP1
